L-homocysteine biosynthesis (MetaCyc pathway; reactions matched in BKMS-react)

- homoserine O-acetyltransferase (EC 2.3.1.31) [Saccharomyces cerevisiae S288C MET2; Bacillus subtilis subsp. subtilis str. 168 metAA]: acetyl-CoA + L-homoserine = CoA + O-acetyl-L-homoserine
   note: natural substrates
   ids: KEGG R01776; MetaCyc HOMOSERINE-O-ACETYLTRANSFERASE-RXN; SABIO-RK 1869; BRENDA BR44031
- O-acetylhomoserine aminocarboxypropyltransferase (EC 2.5.1.49) [Saccharomyces cerevisiae S288C MET17, HSU1]: O-acetyl-L-homoserine + H2S = L-homocysteine + acetic acid
   note: natural substrates
   ids: KEGG R01287; MetaCyc ACETYLHOMOSER-CYS-RXN; BRENDA BS354674
Gene names in square brackets are Swiss-Prot proteins with that EC number.